EC 4.1.1.32: phosphoenolpyruvate carboxykinase (GTP) (BRENDA) (part 1 of 4)
Reaction: GTP + oxaloacetate = GDP + phosphoenolpyruvate + CO2
Class: Lyases > Carbon-carbon lyases > Carboxy-lyases
Synonyms: PEP carboxylase, Phosphoenolpyruvic carboxylase, Phosphoenolpyruvate carboxylase, PEPC, carboxykinase, phosphopyruvate (guanosine triphosphate), phosphoenolpyruvic carboxykinase (GTP), phosphopyruvate carboxylase (GTP), phosphoenolpyruvic carboxylase (GTP), phosphoenolpyruvic carboxykinase, phosphoenolpyruvate carboxykinase, oxaloacetate kinase (decarboxylating, GDP), PEP carboxykinase, phosphopyruvate carboxylase, phosphopyruvate carboxykinase, phosphoenolpyruvate carboxylase (GTP), phosphoenolpyruvic carboxylase (inosine triphosphate), phosphoenolpyruvic carboxykinase (inosine triphosphate), P-enolpyruvate carboxykinase, PEPCK, GTP/ITP:oxaloacetate carboxylyase (transphosphorylating), GTP/ITP: oxaloacetate carboxylase (transphosphorylating), PCK, GTP/ITP:oxaloacetatecarboxylase (transphosphorylating), GTP-PEPCK, phosphoenolpyruvate carboxykinase, GTP-dependent, phosphoenolpyruvate carboxykinase (GTP), PEPCK-C, PEPCK-M, C4 phosphoenolpyruvate carboxykinase, GTP:oxaloacetate carboxy-lyase, PEP-carboxykinase, CgPCK, PDC-E2, GDP-linked PEP carboxykinase, GTP-dependent PEPCK-C, CGI_10014916, PCK2
BRENDA pathways: gluconeogenesis
KEGG pathways: Biosynthesis of secondary metabolites; Glycolysis / Gluconeogenesis; Microbial metabolism in diverse environments; Pyruvate metabolism
MetaCyc pathways: anaerobic energy metabolism (invertebrates, cytosol); gluconeogenesis III; methylgallate degradation; protocatechuate degradation I (meta-cleavage pathway); syringate degradation

Protein in Rattus norvegicus: studied in [Colombo 1978, Bentle 1977, Lewis 1989, Knowles 1975, Bosch 1990, Titheradge 1992, Ash 1990, Zeitouni 2002, Holyoak 2001, Anand 2010, Stark 2009, Yang 2009, Stark 2014b, Oda 2015]; male Wistar albino rats [Yerkovich 2004]; male Wistar rats, enzyme activity is stimulated by intravenous doses of methylprednisolone [Jin 2004]; Pck1 (P07379) [Sullivan 2007, Johnson 2010]; six-week-old male Sprague-Dawley rats [Cadoudal 2008]; Wistar rats [Ribeiro 2008]
Reaction and mechanism in Rattus norvegicus: GTP + oxaloacetate = GDP + phosphoenolpyruvate + CO2 (the enzyme decarboxylates oxaloacetate to form the enolate of pyruvate which is then phosphorylated by MgGTP2- on the enzyme) [Ash 1990]
Natural substrates and products in Rattus norvegicus: GTP + oxaloacetate -> ? (induced by a combination of dibutyryl cAMP, theophylline, and dexamethasone) [Knowles 1975]; GTP + oxaloacetate -> ? (first commited step of gluconeogenesis) [Ash 1990]; GTP + oxaloacetate -> GDP + phosphoenolpyruvate + CO2 (catalyzes the rate-limiting step in gluconeogenesis, PEPCK expression and growth arrest may be coordinately regulated) [Zeitouni 2002]; GTP + oxaloacetate -> GDP + phosphoenolpyruvate + CO2 (primary role is the formation of phosphoenolpyruvate in the first committed step of gluconeogenesis) [Holyoak 2001]; GTP + oxaloacetate -> GDP + phosphoenolpyruvate + CO2 (first committed step of gluconeogenesis) [Yerkovich 2004]; ITP + oxaloacetate -> IDP + phosphoenolpyruvate + CO2 (rate limiting enzyme of gluconeogenesis) [Jin 2004]; GTP + oxaloacetate -> GDP + phosphoenolpyruvate + CO2 [Stark 2009, Stark 2014b]
Substrates and products in Rattus norvegicus: GDP + phosphoenolpyruvate + CO2 -> GTP + oxaloacetate [Colombo 1978]; GTP + oxaloacetate -> GDP + phosphoenolpyruvate + CO2 [Colombo 1978, Bentle 1977, Lewis 1989, Knowles 1975, Bosch 1990, Titheradge 1992, Ash 1990, Zeitouni 2002, Yerkovich 2004, Sullivan 2007, Yang 2009]; IDP + phosphoenolpyruvate + CO2 -> ITP + oxaloacetate [Colombo 1978]; ITP + oxaloacetate -> IDP + phosphoenolpyruvate + CO2 [Colombo 1978, Zeitouni 2002, Jin 2004]; oxaloacetate + ? -> pyruvate + CO2 (ir) [Colombo 1978]; catalyzes bicarbonate-dependent phosphorylation of hydroxylamine [Ash 1990]; enzyme catalyzes the phosphorylation of glycolate, thioglycolate, and DL-beta-chloroacetate [Ash 1990]; GTP + oxaloacetate <=> GDP + phosphoenolpyruvate + CO2 (specifically requires GTP or ITP, structural data of GTP binding) [Holyoak 2001]; ITP + oxaloacetate <=> IDP + phosphoenolpyruvate + CO2 (specifically requires GTP or ITP) [Holyoak 2001]; dGTP + oxaloacetate -> dGDP + phosphoenolpyruvate + CO2 [Stark 2009]; GDP + phosphoenolpyruvate + CO2 <=> GTP + oxaloacetate [Johnson 2010]; GTP + oxaloacetate <=> GDP + phosphoenolpyruvate + CO2 (physiological direction of reaction) [Johnson 2010]
Cofactors in Rattus norvegicus: GTP [Anand 2010, Stark 2009, Yang 2009, Johnson 2010, Stark 2014b]
Metals and ions in Rattus norvegicus: Fe2+ (0.05 mM FeCl2 and 0.0044 mg/ml ferroactivator, enhance to 3.1times the unstimulated rate. 1.5 mM FeCl2 causes rapid inactivation) [Colombo 1978]; Fe2+ (Fe2+ alone does not stimulate, Fe2+ + ferroactivator, stimulate in both directions of the reaction) [Bentle 1977]; Mn2+ (activates) [Bentle 1977]; Mg2+ (binds to enzyme more weakly than Mn2+) [Holyoak 2001]; Mn2+ (binds to the active site, activates) [Holyoak 2001]; Mn2+ (required) [Sullivan 2007]; Mn2+ (Mn2+ is the preferred divalent of mitochondrial PEPCK) [Stark 2009]
Activators (+) in Rattus norvegicus: Ferroactivator (ferroactivator + Fe2+, stimulates both directions of the reaction) [Bentle 1977]; PEPCK mRNA is elevated in cells cultured at high density, expression is induced by contact inhibition in the presence of serum, at low culture density, dexamethasone induces PEPCK mRNA 5-8fold, at high culture density 2-3fold [Zeitouni 2002]; methylprednisolone induces enzyme expressions via cAMP [Jin 2004]; all-trans-retinoic acid is a transcriptional inducer of the PEPCK-C gene. 9-cis-retinoic acid and all-trans-retinoic acid stimulate PEPCK-C expression in 3T3-442A adipocytes [Cadoudal 2008]; ketogenic diet-fed rats have increased fat mass and phosphoenolpyruvate carboxykinase activity [Ribeiro 2008]
Inhibitors (-) in Rattus norvegicus: dithiothreitol (5 mM, 19% inhibition) [Colombo 1978]; EDTA (0.5 mM, 86% inhibition) [Colombo 1978]; FeCl2 (1.5 mM FeCl2 causes rapid inactivation. 0.05 mM FeCl2 and 0.0044 mg/ml ferroactivator, enhance to 3.1times the unstimulated rate) [Colombo 1978]; MgCl2 (1.5 mM, 62% inhibition) [Colombo 1978]; Mn2+ [Colombo 1978]; 2-oxoglutarate [Bentle 1977]; quinolinic acid (strongly inhibits the enzyme activated by ferroactivator and Fe2+, no inhibition of Mn2+-activated enzyme) [Bentle 1977]; 8-azidoguanosine 5'-triphosphate (photoinactivation is caused by formation of an intramolecular cystine disulfide bridge) [Lewis 1989]; vanadate inhibits transcription of the phosphoenolpyruvate carboxykinase gene [Bosch 1990]; 2-oxoglutarate (in both directions, competitive with respect to oxaloacetate or phosphoenolpyruvate, noncompetitive with respect GTP or Mn2+) [Titheradge 1992]; oxalate [Ash 1990]; insulin is a potent dominant repressor of PEPCK gene transcription and causes a rapid decrease of PEPCK mRNA [Zeitouni 2002]; interleukin-10 (added to cell culture medium in combination with interleukin-1beta, reduces mRNA and enzyme level) [Yerkovich 2004]; interleukin-1beta (added to cell culture medium in combination with interleukin-10, reduces mRNA and enzyme level) [Yerkovich 2004]; reduced expression of mRNA when cells are cultured in conditioned medium obtained from LPS-stimulated Kupffer cells [Yerkovich 2004]; Mg2+ (Mg2+ reduces mitochondrial PEPCK activity) [Stark 2009]; 2-Phosphoglycolate [Johnson 2010]; beta-sulfopyruvate (mixed inhibitor of PEPCK against oxaloacetate) [Johnson 2010]
KM in Rattus norvegicus: 0.0075 mM for GDP [Colombo 1978]; 0.0211 mM for GTP [Colombo 1978]; 0.026 mM for oxaloacetate [Colombo 1978]; 0.048 mM for phosphoenolpyruvate [Colombo 1978]; 0.0715 mM for IDP [Colombo 1978]; 0.279 mM for ITP [Colombo 1978]; kinetic data [Holyoak 2001]; 0.039 mM for GDP (wild type enzyme, in 50 mM HEPES pH 7.5, 10 mM dithiothreitol, 4 mM MgCl2, at 25°C) [Johnson 2010]; 0.047 mM for GTP (mutant enzyme A467G, in 50 mM HEPES pH 7.5, 10 mM dithiothreitol, 4 mM MgCl2, at 25°C) [Johnson 2010]; 0.052 mM for oxaloacetate (wild type enzyme, in 50 mM HEPES pH 7.5, 10 mM dithiothreitol, 4 mM MgCl2, at 25°C) [Johnson 2010]; 0.063 mM for phosphoenolpyruvate (mutant enzyme A467G, in 50 mM HEPES pH 7.5, 10 mM dithiothreitol, 4 mM MgCl2, at 25°C) [Johnson 2010]; 0.068 mM for GTP (wild type enzyme, in 50 mM HEPES pH 7.5, 10 mM dithiothreitol, 4 mM MgCl2, at 25°C) [Johnson 2010]; 0.07 mM for GDP (mutant enzyme A467G, in 50 mM HEPES pH 7.5, 10 mM dithiothreitol, 4 mM MgCl2, at 25°C) [Johnson 2010]; 0.294 mM for phosphoenolpyruvate (wild type enzyme, in 50 mM HEPES pH 7.5, 10 mM dithiothreitol, 4 mM MgCl2, at 25°C) [Johnson 2010]; 0.749 mM for oxaloacetate (mutant enzyme A467G, in 50 mM HEPES pH 7.5, 10 mM dithiothreitol, 4 mM MgCl2, at 25°C) [Johnson 2010]; 0.814 mM for CO2 (mutant enzyme A467G, in 50 mM HEPES pH 7.5, 10 mM dithiothreitol, 4 mM MgCl2, at 25°C) [Johnson 2010]; 1.194 mM for CO2 (wild type enzyme, in 50 mM HEPES pH 7.5, 10 mM dithiothreitol, 4 mM MgCl2, at 25°C) [Johnson 2010]
kcat in Rattus norvegicus: 1 s-1 for CO2 (mutant enzyme A467G, in 50 mM HEPES pH 7.5, 10 mM dithiothreitol, 4 mM MgCl2, at 25°C) [Johnson 2010]; 1 s-1 for phosphoenolpyruvate (mutant enzyme A467G, in 50 mM HEPES pH 7.5, 10 mM dithiothreitol, 4 mM MgCl2, at 25°C) [Johnson 2010]; 1 s-1 for GDP (mutant enzyme A467G, in 50 mM HEPES pH 7.5, 10 mM dithiothreitol, 4 mM MgCl2, at 25°C) [Johnson 2010]; 14 s-1 for GTP (mutant enzyme A467G, in 50 mM HEPES pH 7.5, 10 mM dithiothreitol, 4 mM MgCl2, at 25°C) [Johnson 2010]; 14 s-1 for oxaloacetate (mutant enzyme A467G, in 50 mM HEPES pH 7.5, 10 mM dithiothreitol, 4 mM MgCl2, at 25°C) [Johnson 2010]; 19 s-1 for CO2 (wild type enzyme, in 50 mM HEPES pH 7.5, 10 mM dithiothreitol, 4 mM MgCl2, at 25°C) [Johnson 2010]; 19 s-1 for phosphoenolpyruvate (wild type enzyme, in 50 mM HEPES pH 7.5, 10 mM dithiothreitol, 4 mM MgCl2, at 25°C) [Johnson 2010]; 19 s-1 for GDP (wild type enzyme, in 50 mM HEPES pH 7.5, 10 mM dithiothreitol, 4 mM MgCl2, at 25°C) [Johnson 2010]; 54 s-1 for GTP (wild type enzyme, in 50 mM HEPES pH 7.5, 10 mM dithiothreitol, 4 mM MgCl2, at 25°C) [Johnson 2010]; 54 s-1 for oxaloacetate (wild type enzyme, in 50 mM HEPES pH 7.5, 10 mM dithiothreitol, 4 mM MgCl2, at 25°C) [Johnson 2010]
kcat/KM in Rattus norvegicus: 1.2 mM-1 s-1 for CO2 (mutant enzyme A467G, in 50 mM HEPES pH 7.5, 10 mM dithiothreitol, 4 mM MgCl2, at 25°C) [Johnson 2010]; 14 mM-1 s-1 for GDP (mutant enzyme A467G, in 50 mM HEPES pH 7.5, 10 mM dithiothreitol, 4 mM MgCl2, at 25°C) [Johnson 2010]; 15 mM-1 s-1 for phosphoenolpyruvate (mutant enzyme A467G, in 50 mM HEPES pH 7.5, 10 mM dithiothreitol, 4 mM MgCl2, at 25°C) [Johnson 2010]; 16 mM-1 s-1 for CO2 (wild type enzyme, in 50 mM HEPES pH 7.5, 10 mM dithiothreitol, 4 mM MgCl2, at 25°C) [Johnson 2010]; 19 mM-1 s-1 for oxaloacetate (mutant enzyme A467G, in 50 mM HEPES pH 7.5, 10 mM dithiothreitol, 4 mM MgCl2, at 25°C) [Johnson 2010]; 66 mM-1 s-1 for phosphoenolpyruvate (wild type enzyme, in 50 mM HEPES pH 7.5, 10 mM dithiothreitol, 4 mM MgCl2, at 25°C) [Johnson 2010]; 270 mM-1 s-1 for GTP (mutant enzyme A467G, in 50 mM HEPES pH 7.5, 10 mM dithiothreitol, 4 mM MgCl2, at 25°C) [Johnson 2010]; 510 mM-1 s-1 for GDP (wild type enzyme, in 50 mM HEPES pH 7.5, 10 mM dithiothreitol, 4 mM MgCl2, at 25°C) [Johnson 2010]; 790 mM-1 s-1 for GTP (wild type enzyme, in 50 mM HEPES pH 7.5, 10 mM dithiothreitol, 4 mM MgCl2, at 25°C) [Johnson 2010]; 1000 mM-1 s-1 for oxaloacetate (wild type enzyme, in 50 mM HEPES pH 7.5, 10 mM dithiothreitol, 4 mM MgCl2, at 25°C) [Johnson 2010]
Specific activity in Rattus norvegicus: 16.7 µmol/min/mg (carboxylation of phosphoenolpyruvate) [Colombo 1978]; 19.9 µmol/min/mg (decarboxylation of oxaloacetate) [Colombo 1978]
Function in Rattus norvegicus: malfunction (enzyme loss impairs gluconeogenesis from lactate, lowers plasma glucose, insulin, and triglycerides, reduces hepatic glycogen, and increases glycerol turnover) [Stark 2014b]; metabolism (approximately a third of gluconeogenesis comes from the enzyme) [Stark 2014b]
Expression in Rattus norvegicus: up-regulated (there is a significant increase of 85% in kidney PEPCK activity of diabetic rats 0.85 units/g tissue/min in comparison to the 0.46 units/g tissue/min of normal controls, treatment of diabetic animals with cinnamaldehyde and glibenclamide for 60 days prevents the increase in PEPCK levels) [Anand 2010]; down-regulated (activation of SIRT1 by resveratrol represses transcription of the gene for the cytosolic form of phosphoenolpyruvate carboxykinase (GTP) by deacetylating hepatic nuclear factor 4alpha. Isonicotinamide decreases the level of mRNA for PEPCK-C) [Yang 2009]; down-regulated (phenobarbital directly suppresses PEPCK gene expression in spherical hepatocytes on EHS-gel, but not in those on type I collagen. Phenobarbital strongly suppresses cAMP-dependent induction of PEPCK gene expression) [Oda 2015]
Localisation in Rattus norvegicus: cytosol [Colombo 1978, Bentle 1977, Lewis 1989, Zeitouni 2002, Sullivan 2007, Ribeiro 2008, Stark 2009, Yang 2009, Johnson 2010]; cytosol (cytosolic isoform) [Holyoak 2001]; mitochondrion [Stark 2009, Stark 2014b]
Source tissue in Rattus norvegicus: liver [Colombo 1978, Bentle 1977, Lewis 1989, Titheradge 1992, Ash 1990, Holyoak 2001, Yerkovich 2004, Jin 2004, Sullivan 2007, Ribeiro 2008, Anand 2010]; hepatoma cell (Reuber H365 hepatoma cells) [Knowles 1975]; hepatoma cell line (Reuber H365 hepatoma cells) [Knowles 1975]; hepatoma cell [Bosch 1990]; hepatoma cell line (H4IIEC3 cells, mRNA is 5-10fold elevated in cells cultured at high density compared to low density, KRC-7 cells, an H4IIEC3 subclone, are much more sensitive to growth arrest than its parental cell line) [Zeitouni 2002]; hepatocyte (cultured cells in co-culture with lipopolysaccharide stimulated Kupffer cells) [Yerkovich 2004]; 3T3-442A cell [Cadoudal 2008]; adipocyte (rodent adipocyte) [Cadoudal 2008]; adipocyte [Ribeiro 2008]; white adipose tissue (WAT) [Ribeiro 2008]; kidney [Anand 2010]; hepatocyte [Stark 2009]; INS-1 832/13 cell [Stark 2009]; pancreatic beta cell [Stark 2009]; FTO-2B cell [Yang 2009]; hepatocyte (higher level of PEPCK mRNA is observed in spherical rat primary hepatocytes on EHS-gel than monolayer hepatocytes on type I collagen) [Oda 2015]
Variants in Rattus norvegicus: enzyme synthesized in presence of the amino acid analogues, canavanine replacing Arg or 5-fluorotryptophan or 6-fluorotryptophan replacing Trp. The canavanine-containing enzyme and the 6-fluorotryptophan-containing enzyme are degraded more rapidly than the enzyme containing all natural amino acids [Knowles 1975]; mechanism of inactivation of PEPCK by Cys-273 modification due to inhibition of a dynamic motion that may occur upon nucleotide binding [Holyoak 2001]; A467G (PEPCK has a 14fold higher Km value for oxaloacetate than wild type, coupled with a reduction in kcat (26% of wild type), resulting in a reduction in catalytic efficiency by nearly two orders of magnitude (1.9% of wild type). There is little change in the Km for GTP (factor of 1.4), resulting in the catalytic efficiency for GTP decreasing by less than a factor of three. In the reverse reaction, the mutant shows a decrease in the Km value for phosphoenolpyruvate (21% of wild type), a kcat reduced to 5% of the wild type value, and a factor of four reduction in the catalytic efficiency relative to wild type) [Johnson 2010]
Subunits in Rattus norvegicus: monomer (1 * 71500, SDS-PAGE) [Colombo 1978]; monomer [Holyoak 2001]
Molecular weight in Rattus norvegicus: 71500 Da (1 * 71500, SDS-PAGE) [Colombo 1978]; 74000 Da (gel filtration) [Colombo 1978]
pH optimum in Rattus norvegicus: 7.5 (assay at) [Zeitouni 2002]
Temperature optimum in Rattus norvegicus: 37 °C (assay at) [Zeitouni 2002]; 25 °C (assay at) [Holyoak 2001]
Thermal stability in Rattus norvegicus: 22 °C (protein concentration 0.057 mg/ml, glutathione concentration 0.2 mM, stable for at least 3 h) [Colombo 1978]
Stability in Rattus norvegicus: photoinactivation by 8-azidoguanosine 5'-triphosphate [Lewis 1989]
Storage in Rattus norvegicus: 4°C, in absence of metal ions, under N2, protein concentration 0.5 mg/ml or higher, stable for at least 14 days [Colombo 1978]
Crystal structure in Rattus norvegicus: hanging drop vapour diffusion method, at 25 ?C in 0.1 M HEPES (pH 7.4) and 12-30% PEG 3350, creating PEPCK-Mn2+, PEPCK-Mn2+-oxaloacetate, PEPCK-Mn2+-oxaloacetate-Mn2+GDP, and PEPCKMn2+-Mn2+GTP crystals [Sullivan 2007]; mutant enzyme A467G in complex with Mn2+, substrates and inhibitors [Johnson 2010]
Cloning in Rattus norvegicus: expression in Escherichia coli BL-21 [Holyoak 2001]; expressed in Escherichia coli BL21 cells [Sullivan 2007]; expressed in Escherichia coli BL21(DE3) cells [Johnson 2010]
Purification in Rattus norvegicus: recombinant enzyme [Holyoak 2001]; glutathione-Uniflow resin column chromatography and P6DG column chromatography [Sullivan 2007]
Application in Rattus norvegicus: medicine (chronic administration of phenobarbital reduces hepatic PEPCK mRNA in streptozotocin-induced diabetic and nondiabetic rats, and phenobarbital reduces blood glucose level in diabetic rats) [Oda 2015]
Names used in Rattus norvegicus: GTP/ITP: oxaloacetate carboxylase (transphosphorylating) [Holyoak 2001]; PEPCK [Sullivan 2007, Ribeiro 2008, Anand 2010, Stark 2009, Johnson 2010]; PDC-E2 [Cadoudal 2008]; phosphoenolpyruvate carboxykinase [Cadoudal 2008, Ribeiro 2008, Anand 2010, Stark 2009, Yang 2009]; PEPCK-C (cytosolic form) [Yang 2009]; PEPCK-M [Stark 2014b]

Protein in Gallus gallus: studied in [Jo 1974, Hebda 1982, Sato 1986, Guidinger 1990, Ash 1990, Hlavaty 2000, Holyoak 2001, Holyoak 2004, Stark 2014a]; PCK2 (P21642) [Holyoak 2006]
Reaction and mechanism in Gallus gallus: GTP + oxaloacetate = GDP + phosphoenolpyruvate + CO2 (the enzyme decarboxylates oxaloacetate to form the enolate of pyruvate which is then phosphorylated by MgGTP2- on the enzyme) [Ash 1990]
Natural substrates and products in Gallus gallus: GTP + oxaloacetate -> ? (first commited step of gluconeogenesis) [Ash 1990]; GTP + oxaloacetate -> GDP + phosphoenolpyruvate + CO2 (committed step in gluconeogenesis) [Hlavaty 2000]; GTP + oxaloacetate -> GDP + phosphoenolpyruvate + CO2 (primary role is the formation of phosphoenolpyruvate in the first committed step of gluconeogenesis) [Holyoak 2001]; GTP + oxaloacetate <=> GDP + phosphoenolpyruvate + CO2 (first committed step of gluconeogenesis) [Holyoak 2004]; ITP + oxaloacetate <=> IDP + phosphoenolpyruvate + CO2 [Holyoak 2004]; GTP + oxaloacetate -> GDP + phosphoenolpyruvate + CO2 [Stark 2014a]
Substrates and products in Gallus gallus: GDP + phosphoenolpyruvate + CO2 -> GTP + oxaloacetate [Jo 1974]; GTP + oxaloacetate -> GDP + phosphoenolpyruvate + CO2 [Jo 1974, Hebda 1982, Sato 1986, Guidinger 1990, Ash 1990]; GDP + (Z)-3-fluorophosphoenolpyruvate + CO2 -> ? [Hebda 1982]; GDP + phosphoenolpyruvate + CO2 <=> GTP + oxaloacetate [Hebda 1982, Sato 1986]; IDP + phosphoenolpyruvate + CO2 <=> ITP + oxaloacetate [Hebda 1982]; ITP + oxaloacetate -> IDP + phosphoenolpyruvate + CO2 [Hebda 1982]; CO2-oxaloacetate exchange [Sato 1986]; catalyzes bicarbonate-dependent phosphorylation of hydroxylamine [Ash 1990]; enzyme catalyzes the phosphorylation of glycolate, thioglycolate, and DL-beta-chloroacetate [Ash 1990]; GTP + oxaloacetate <=> GDP + phosphoenolpyruvate + CO2 (metal-nucleotide complex serves as substrate, active site structure, a conformational change at the active site occurs during catalysis) [Hlavaty 2000]; ITP + oxaloacetate <=> IDP + phosphoenolpyruvate + CO2 [Hlavaty 2000]; not: ATP [Hlavaty 2000]; GTP + oxaloacetate <=> GDP + phosphoenolpyruvate + CO2 (specifically requires GTP or ITP, structural data of GTP binding) [Holyoak 2001]; ITP + oxaloacetate <=> IDP + phosphoenolpyruvate + CO2 (specifically requires GTP or ITP) [Holyoak 2001]; GTP + oxaloacetate <=> GDP + phosphoenolpyruvate + CO2 [Holyoak 2004, Holyoak 2006]
Cofactors in Gallus gallus: GTP [Stark 2014a]
Metals and ions in Gallus gallus: Mn2+ (activates) [Hebda 1982]; no requirement for a monovalent cation [Hebda 1982]; Ca2+ (poor activating cation) [Hlavaty 2000]; Co3+ (study of Co3+-PEPCK with Co3+ bound to enzyme at site n1) [Hlavaty 2000]; Cr3+ (study of Co3+-PEPCK with Cr3+ bound to enzyme at site n1) [Hlavaty 2000]; Mn2+ (best activator, enzyme requires two divalent cations, one activates through a direct interaction with enzyme at site n1, located at Asp-295 and Asp-296, the second cation, at site n2, acts in the cation-nucleotide complex that serves as a substrate, role and binding mode of Mn2+, may be a regulator for enzyme in vivo) [Hlavaty 2000]; Mn2+ (binds to the active site, activates) [Holyoak 2001]; Co2+ (can substitute Mn2+ but with less efficiency) [Holyoak 2006]; Mg2+ (can substitute Mn2+ but with less efficiency) [Holyoak 2006]; Mn2+ (most effective activator) [Holyoak 2006]
Inhibitors (-) in Gallus gallus: (Z)-Phosphoenol-3-bromopyruvate (linear competitive) [Hebda 1982]; 2-oxoglutarate (above 5.0 mM, weak) [Hebda 1982]; alpha-(Dihydroxyphosphinylmethyl) acrylic acid (weak linear competitive) [Hebda 1982]; citrate (above 5.0 mM, weak) [Hebda 1982]; DL-isocitrate (above 5.0 mM, weak) [Hebda 1982]; malate (above 5.0 mM, weak) [Hebda 1982]; oxalate (above 5.0 mM, weak) [Hebda 1982]; succinate (above 5.0 mM, weak) [Hebda 1982]; 2-oxobutanoate (weak) [Guidinger 1990]; 3-Nitro-2-oxopropionic acid (weak) [Guidinger 1990]; Acetopyruvate (weak noncompetitive) [Guidinger 1990]; DL-3-Nitro-2-hydroxypropionic acid (weak) [Guidinger 1990]; glycerate (D-glycerate, L-glycerate and DL-glycerate, weak noncompetitive) [Guidinger 1990]; malate (DL-malate, weak) [Guidinger 1990]; malonate (weak) [Guidinger 1990]; oxalate (weak, noncompetitive) [Guidinger 1990]; Tartronate (weak) [Guidinger 1990]; beta-sulfopyruvate [Ash 1990]; oxalate [Ash 1990]; Co3+-GDP (competitive inhibitor) [Hlavaty 2000]; Co3+-GTP (competitive inhibitor) [Hlavaty 2000]; Cr3+-GDP (competitive inhibitor) [Hlavaty 2000]; Cr3+-GTP (competitive inhibitor) [Hlavaty 2000]; 2,3-Butanedione [Holyoak 2004]; iodoacetamide [Holyoak 2004]; iodoacetate [Holyoak 2004]
KM in Gallus gallus: 0.02 mM for GTP (enzyme form M2 from embryo, enzyme form S from adult) [Jo 1974]; 0.02 mM for GDP (enzyme form S1 and M2 from embryo, enzyme forms M and S from adult) [Jo 1974]; 0.021 mM for GTP (enzyme form S1 and S2 from embryo) [Jo 1974]; 0.022 mM for GTP (enzyme form M1 from embryo and enzyme form M from adult chicken) [Jo 1974]; 0.022 mM for GDP (enzyme form S2 from embryo) [Jo 1974]; 0.023 mM for GDP (enzyme form M1 from embryo) [Jo 1974]; 0.03 mM for GDP (enzyme form S2 from young chicken) [Jo 1974]; 0.033 mM for GTP (enzyme form M1, M2, S2 and S2 from young chicken) [Jo 1974]; 0.033 mM for GDP (enzyme form M1 and S1 from young chicken) [Jo 1974]; 0.035 mM for GDP (enzyme form M2 from young chicken) [Jo 1974]; 0.049 mM for phosphoenolpyruvate (enzyme form M2 from embryo) [Jo 1974]; 0.05 mM for phosphoenolpyruvate (enzyme form S1 from embryo) [Jo 1974]; 0.051 mM for phosphoenolpyruvate (enzyme form M1 from young chicken and enzyme form M from adult chicken) [Jo 1974]; 0.053 mM for phosphoenolpyruvate (enzyme form M1 and S2 from embryo and enzyme form M2, S1 and S2 from young chicken) [Jo 1974]; 0.054 mM for phosphoenolpyruvate (enzyme form S from adult chicken) [Jo 1974]; 0.083 mM for oxaloacetate (enzyme form M1 from embryo and enzyme form S2 from young chicken) [Jo 1974]; 0.095 mM for oxaloacetate (enzyme form M2 and S1 from embryo, enzyme form K1 from young chicken) [Jo 1974]; 0.098 mM for oxaloacetate (enzyme form M2 from young chicken) [Jo 1974]; 0.103 mM for oxaloacetate (enzyme form M from adult chicken) [Jo 1974]; 0.113 mM for oxaloacetate (enzyme form S1 from young chicken) [Jo 1974]; 0.125 mM for oxaloacetate (enzyme form S from adult chicken) [Jo 1974]; 0.003 mM for GDP [Hebda 1982]; 0.013 mM for IDP [Hebda 1982]; 0.03 mM for (Z)-3-fluorophosphoenolpyruvate [Hebda 1982]; 0.042 mM for GDP (GDP in form of MnGDP-) [Hebda 1982]; 0.067 mM for phosphoenolpyruvate [Hebda 1982]; 0.13 mM for ITP [Hebda 1982]; 0.197 mM for IDP (IDP in form of MnIDP-) [Hebda 1982]; 19 mM for CO2 (CO2 in form of HCO3-) [Hebda 1982]; 40 mM for ITP (ITP in form of MnITP2-) [Hebda 1982]; Km-values for exchange-reaction [Sato 1986]; 0.0074 mM for GTP (mitochondrial enzyme) [Sato 1986]; 0.011 mM for oxaloacetate (cytosolic enzyme) [Sato 1986]; 0.0119 mM for GDP (mitochondrial enzyme) [Sato 1986]; 0.0133 mM for CO2 (mitochondrial enzyme) [Sato 1986]; 0.0133 mM for CO2 (CO2 in form of HCO3-) [Sato 1986]; 0.0164 mM for GTP (cytosolic enzyme) [Sato 1986]; 0.0175 mM for CO2 (cytosolic enzyme) [Sato 1986]
KM in Gallus gallus: 0.0175 mM for CO2 (CO2 in form of HCO3-) [Sato 1986]; 0.0179 mM for oxaloacetate (mitochondrial enzyme) [Sato 1986]; 0.0185 mM for phosphoenolpyruvate (mitochondrial enzyme) [Sato 1986]; 0.0206 mM for GDP (cytosolic enzyme) [Sato 1986]; 0.0256 mM for phosphoenolpyruvate (cytosolic enzyme) [Sato 1986]; Km-values for glycolate, thioglycolate and DL-beta-chlorolactate in phosphorylation reaction [Ash 1990]; kinetic data for Mn2+ binding [Hlavaty 2000]; 0.111 mM for oxaloacetate (25°C, apoenzyme) [Hlavaty 2000]; 0.123 mM for oxaloacetate (25°C, Co3+(n1)-PEPCK) [Hlavaty 2000]; 0.131 mM for oxaloacetate (25°C, Co3+(n1)-PEPCK-Co3+(n2)-GTP) [Hlavaty 2000]
Specific activity in Gallus gallus: 46.5 µmol/min/mg [Sato 1986]
Localisation in Gallus gallus: cytosol (2 enzyme forms exist in livers of embryos and young chicken, S1 and S2. 1 enzyme form exists in liver of adults, S) [Jo 1974]; mitochondrion (2 enzyme forms exist in livers of embryos and young chicken, M1 and M2. 1 enzyme form exists in liver of adults, M) [Jo 1974]; mitochondrion [Hebda 1982, Sato 1986, Guidinger 1990, Ash 1990, Holyoak 2004, Holyoak 2006]; cytosol [Sato 1986, Stark 2014a]; mitochondrion (mitochondrial isoenzyme) [Hlavaty 2000]; mitochondrion (mitochondrial isoform) [Holyoak 2001]
Source tissue in Gallus gallus: liver [Jo 1974, Hebda 1982, Sato 1986, Guidinger 1990, Ash 1990, Hlavaty 2000, Holyoak 2001, Holyoak 2004, Holyoak 2006, Stark 2014a]
Subunits in Gallus gallus: monomer (1 * 70500, SDS-PAGE under reducing conditions) [Hebda 1982]; monomer (1 * 68000, cytosolic enzyme, SDS-PAGE) [Sato 1986]; monomer (1 * 67000) [Hlavaty 2000, Holyoak 2001, Holyoak 2004]
Molecular weight in Gallus gallus: 24000 Da (all four enzyme forms, gel filtration) [Jo 1974]; 70500 Da (1 * 70500, SDS-PAGE under reducing conditions) [Hebda 1982]; 75400 Da (high speed equilibrium sedimentation) [Hebda 1982]; 42000 Da (mitochondrial enzyme, gel filtration) [Sato 1986]; 60000 Da (cytosolic enzyme, gel filtration) [Sato 1986]; 68000 Da (1 * 68000, cytosolic enzyme, SDS-PAGE) [Sato 1986]; 67000 Da (1 * 67000) [Hlavaty 2000, Holyoak 2001]; 67000 Da [Holyoak 2004]; 67310 Da (mature protein, calculated from amino acid sequence) [Holyoak 2006]
pH range in Gallus gallus: 6.25-9 (enzyme activity in the pH range of 6.25-9) [Holyoak 2004]
Temperature optimum in Gallus gallus: 25 °C (assay at) [Hlavaty 2000, Holyoak 2001]
Thermal stability in Gallus gallus: cytosolic enzyme is less stable against heat than mitochondrial enzyme [Jo 1974]
Stability in Gallus gallus: 2-mercaptoethanol facilitates loss of activity [Hebda 1982]; dithiothreitol stabilizes [Hebda 1982]
Storage in Gallus gallus: 4°C, Co3+-PEPCK with Co3+ bound to enzyme at site n1, 1 week, stable [Hlavaty 2000]; 4°C, Cr3+-PEPCK with Cr3+ bound to enzyme at site n1, at least 3 days, stable [Hlavaty 2000]
Oxidation stability in Gallus gallus: PEPCK is very stable toward oxidative treatment [Hlavaty 2000]
Crystal structure in Gallus gallus: hanging drop vapour diffusion method using 0.1 M HEPES (pH 7.4) and 19% PEG 6000 [Holyoak 2006]
Purification in Gallus gallus: cytosolic enzyme [Sato 1986]
Names used in Gallus gallus: GTP/ITP: oxaloacetate carboxylase (transphosphorylating) [Holyoak 2001]; GTP/ITP:oxaloacetatecarboxylase (transphosphorylating) [Holyoak 2006]; PEPCK [Holyoak 2006]; GTP-dependent PEPCK-C [Stark 2014a]

References:
[Jo 1974] Jo, J.S.; Ishihara, N.; Kikuchi, G. Occurence and properties of four forms of phosphoenolpyruvate carboxykinase in the chicken liver (1974), Arch. Biochem. Biophys., 160, 246-254.
[Colombo 1978] Colombo, G.; Carlson, G.M.; Lardy, H.A. Phosphoenolpyruvate carboxykinase (guanosine triphosphate) from rat liver cytosol. Separation of homogenous forms of the enzyme with high and low activity by chromatography on agarose-hexane-guanosine triphosphate (1978), Biochemistry, 17, 5321-5329.
[Hebda 1982] Hebda, C.A.; Nowak, T. The purification, characterization, and activation of phosphoenolpyruvate carboxykinase from chicken liver mitochondria (1982), J. Biol. Chem., 257, 5503-5514.
[Sato 1986] Sato, A.; Suzuki, T.; Kochi, H. Purification and characterization of cytosol-specific phosphoenolpyruvate carboxykinase from chicken liver (1986), J. Biochem., 100, 671-678.
[Bentle 1977] Bentle, L.A.; Lardy, H.A. Phosphoenolpyruvate carboxykinase ferroactivator. Purification and some properties (1977), J. Biol. Chem., 252, 1431-1440.
[Guidinger 1990] Guidinger, P.F.; Nowak, T. Analogs of oxalacetate as potential substrates for phosphoenolpyruvate carboxykinase (1990), Arch. Biochem. Biophys., 178, 131-141.
[Lewis 1989] Lewis, C.T.; Haley, B.E.; Carlson, G.M. Formation of an intramolecular cystine disulfide during the reaction of 8-azidoguanosine 5'-triphosphate with cytosolic phosphoenolpyruvate carboxykinase (GTP) causes inactivation without photolabeling (1989), Biochemistry, 28, 9248-9255.
[Knowles 1975] Knowles, S.E.; Gunn, J.M.; Reshef, L.; Hanson, R.W.; Ballard, F.J. Properties of phosphoenolpyruvate carboxykinase (guanosine triphosphate) sythesized in hepatoma cells in the presence of amino acid analogues (1975), Biochem. J., 146, 585-593.
[Bosch 1990] Bosch, F.; Hatzoglou, M.; Park, E.A.; Hanson, R.W. Vanadate inhibits expression of the gene for phosphoenolpyruvate carboxykinase (GTP) in rat hepatoma cells (1990), J. Biol. Chem., 265, 13677-13682.
[Titheradge 1992] Titheradge, M.A.; Picking, R.A.; Haynes, R.C. Physiological concentration of 2-oxoglutarate regulate the activity of phosphoenolpyruvate carboxykinase in liver (1992), Biochem. J., 285, 767-771.
[Ash 1990] Ash, D.E.; Emig, F.A.; Chowdhury, S.A.; Satoh, Y.; Schramm, V.L. Mammalian and avian liver phosphoenolpyruvate carboxykinase. Alternate substrates and inhibition by analogues of oxaloacetate (1990), J. Biol. Chem., 265, 7377-7384.
[Zeitouni 2002] Zeitouni, N.; Eubank, D.W.; Lee, A.Q.; Oxford, M.G.; Freeman, T.L.; Mailliard, M.E.; Beale, E.G. Phosphoenolpyruvate carboxykinase is induced in growth-arrested hepatoma cells (2002), Biochem. Biophys. Res. Commun., 290, 1513-1520.
[Hlavaty 2000] Hlavaty, J.J.; Nowak, T. Characterization of the second metal site on avian phosphoenolpyruvate carboxykinase (2000), Biochemistry, 39, 1373-1388.
[Holyoak 2001] Holyoak, T.; Nowak, T. Structural investigation of the binding of nucleotide to phosphoenolpyruvate carboxykinase by NMR (2001), Biochemistry, 40, 11037-11047.
[Holyoak 2004] Holyoak, T.; Nowak, T. pH Dependence of the reaction catalyzed by avian mitochondrial phosphoenolpyruvate carboxykinase (2004), Biochemistry, 43, 7054-7065.
[Yerkovich 2004] Yerkovich, S.T.; Rigby, P.J.; Fournier, P.A.; Olynyk, J.K.; Yeoh, G.C.T. Kupffer cell cytokines interleukin-1beta and interleukin-10 combine to inhibit phosphoenolpyruvate carboxykinase and gluconeogenesis in cultured hepatocytes (2004), Int. J. Biochem. Cell Biol., 36, 1462-1472.
[Jin 2004] Jin, J.Y.; DuBois, D.C.; Almon, R.R.; Jusko, W.J. Receptor/gene-mediated pharmacodynamic effects of methylprednisolone on phosphoenolpyruvate carboxykinase regulation in rat liver (2004), J. Pharmacol. Exp. Ther., 309, 328-339.
[Holyoak 2006] Holyoak, T.; Sullivan, S.M.; Nowak, T. Structural insights into the mechanism of PEPCK catalysis (2006), Biochemistry, 45, 8254-8263.
[Sullivan 2007] Sullivan, S.M.; Holyoak, T. Structures of rat cytosolic PEPCK: insight into the mechanism of phosphorylation and decarboxylation of oxaloacetic acid (2007), Biochemistry, 46, 10078-10088.
[Cadoudal 2008] Cadoudal, T.; Glorian, M.; Massias, A.; Fouque, F.; Forest, C.; Benelli, C. Retinoids upregulate phosphoenolpyruvate carboxykinase and glyceroneogenesis in human and rodent adipocytes (2008), J. Nutr., 138, 1004-1009.
[Ribeiro 2008] Ribeiro, L.C.; Chitto, A.L.; Mueller, A.P.; Rocha, J.K.; Castro da Silva, M.; Quincozes-Santos, A.; Nardin, P.; Rotta, L.N.; Ziegler, D.R.; Goncalves, C.A.; Da Silva, R.S.; Perry, M.L.; Gottfried, C. Ketogenic diet-fed rats have increased fat mass and phosphoenolpyruvate carboxykinase activity (2008), Mol. Nutr. Food Res., 52, 1365-1371.
[Anand 2010] Anand, P.; Murali, K.Y.; Tandon, V.; Murthy, P.S.; Chandra, R. Insulinotropic effect of cinnamaldehyde on transcriptional regulation of pyruvate kinase, phosphoenolpyruvate carboxykinase, and GLUT4 translocation in experimental diabetic rats (2010), Chem. Biol. Interact., 186, 72-81.
[Stark 2009] Stark, R.; Pasquel, F.; Turcu, A.; Pongratz, R.L.; Roden, M.; Cline, G.W.; Shulman, G.I.; Kibbey, R.G. Phosphoenolpyruvate cycling via mitochondrial phosphoenolpyruvate carboxykinase links anaplerosis and mitochondrial GTP with insulin secretion (2009), J. Biol. Chem., 284, 26578-26590.
[Yang 2009] Yang, J.; Kong, X.; Martins-Santos, M.E.; Aleman, G.; Chaco, E.; Liu, G.E.; Wu, S.Y.; Samols, D.; Hakimi, P.; Chiang, C.M.; Hanson, R.W. Activation of SIRT1 by resveratrol represses transcription of the gene for the cytosolic form of phosphoenolpyruvate carboxykinase (GTP) by deacetylating hepatic nuclear factor 4alpha (2009), J. Biol. Chem., 284, 27042-27053.
[Johnson 2010] Johnson, T.A.; Holyoak, T. Increasing the conformational entropy of the Omega-loop lid domain in phosphoenolpyruvate carboxykinase impairs catalysis and decreases catalytic fidelity (2010), Biochemistry, 49, 5176-5187.
[Stark 2014a] Stark, R.; Kibbey, R.G. The mitochondrial isoform of phosphoenolpyruvate carboxykinase (PEPCK-M) and glucose homeostasis: has it been overlooked? (2014), Biochim. Biophys. Acta, 1840, 1313-1330.
[Stark 2014b] Stark, R.; Guebre-Egziabher, F.; Zhao, X.; Feriod, C.; Dong, J.; Alves, T.C.; Ioja, S.; Pongratz, R.L.; Bhanot, S.; Roden, M.; Cline, G.W.; Shulman, G.I.; Kibbey, R.G. A role for mitochondrial phosphoenolpyruvate carboxykinase (PEPCK-M) in the regulation of hepatic gluconeogenesis (2014), J. Biol. Chem., 289, 7257-7263.
[Oda 2015] Oda, H.; Okuda, Y.; Yoshida, Y.; Kimura, N.; Kakinuma, A. Phenobarbital reduces blood glucose and gluconeogenesis through down-regulation of phosphoenolpyruvate carboxykinase (GTP) gene expression in rats (2015), Biochem. Biophys. Res. Commun., 466, 306-311 .